Target: SPAG9
Organism: Homo sapiens
Identifier: O60271
Protein name: C-Jun-amino-terminal kinase-interacting protein 4

Regulation collected from pathway and interaction resources:
- PLK1 (Serine/threonine-protein kinase PLK1) acts on SPAG9 [HINT, RLIMS-P; PMID 19596235, 32707033, 33961781, 26468278]
- MAPK14 (Mitogen-activated protein kinase 14) acts on SPAG9 [HPRD, NetworKIN, PhosphoPoint, SPIKE; PMID 12391307, 17570479, 16189514]
- CDON (Cell adhesion molecule-related/down-regulated by oncogenes) activates SPAG9 [SIGNOR; PMID 17074887, 18678706]
- MAP3K3 (Mitogen-activated protein kinase kinase kinase 3) acts on SPAG9 [HPRD, PhosphoPoint, SPIKE; PMID 12391307, 16189514]
- ATM (Serine-protein kinase ATM) acts on SPAG9 [SPIKE; PMID 17525332]
- ATR (Serine/threonine-protein kinase ATR) acts on SPAG9 [SPIKE; PMID 17478428]
- CDK2 (Cyclin-dependent kinase 2) acts on SPAG9 [HPRD, NetworKIN, PhosphoSite, iPTMnet, phosphoELM; PMID 17570479]
- MAP2K4 (Dual specificity mitogen-activated protein kinase kinase 4) acts on SPAG9 [HPRD, PhosphoPoint; PMID 12391307]
- MAPK8 (Mitogen-activated protein kinase 8) acts on SPAG9 [HPRD, PhosphoPoint; PMID 12391307]
- Signalling regulators without a cited paper, each inhibits SPAG9: CDK1, EPHB2, MAPK1, MAPK4, MAPK7 [KEGG]; DCTN2, DCTN3, DCTN4, DCTN5 [Wang]
- Signalling regulators without a cited paper, each activates SPAG9: CSNK1D [KEGG]
- AR (Androgen receptor) regulates transcription of SPAG9 [HTRIdb; PMID 20610535]
- FOXP3 (Forkhead box protein P3) regulates transcription of SPAG9 [HTRIdb; PMID 20554955]
- GLI1 (Transcription activator GLI1) induces transcription of SPAG9 [TFactS; PMID 19095649]
- hsa-miR-200a-3p targets the mRNA of SPAG9 [miRTarBase; PMID 26797273]
- Phosphorylation at Thr586 by CDK2 [HPRD, PhosphoSite, phosphoELM]
- Binding partners, no direction known: ARF6 [HINT, InnateDB, IntAct, Lit-BM-17, Wang; PMID 19644450, 19211056]; NFKB1 [HPRD, IntAct, NetPath, SPIKE; PMID 14743216]; RAB8A [HINT, IntAct; PMID 29125462, 32017888]; SPAG9 [HINT, HPRD; PMID 19644450, 12391307]

Intercellular roles and location: intracellular, transmembrane
NetPath pathways: Tumor necrosis factor (TNF) alpha
SignaLink pathways: Receptor tyrosine kinase